sulochrin + 2 FADH2 + 2 chloride + 2 O2 = dihydrogeodin + 2 FAD + 4 H2O + H(+)
Rhea reaction RHEA:64312

Left side:
- sulochrin [sulochrin(1−)]: CHEBI:77639; formula C17H15O7, charge -1; SMILES COC(=O)c1cc(O)cc(OC)c1C(=O)c1c([O-])cc(C)cc1O
- 2 x FADH2 [FADH2(2−)]: CHEBI:58307; formula C27H33N9O15P2, charge -2; SMILES Cc1cc2c(cc1C)N(C[C@H](O)[C@H](O)[C@H](O)COP(=O)([O-])OP(=O)([O-])OC[C@H]1O[C@@H](n3cnc4c(N)ncnc43)[C@H](O)[C@@H]1O)c1[nH]c(=O)[nH]c(=O)c1N2
- 2 x chloride: CHEBI:17996; formula Cl, charge -1; SMILES [Cl-]
- 2 x O2 [dioxygen]: CHEBI:15379; formula O2, charge 0; SMILES O=O
Right side:
- dihydrogeodin [dihydrogeodin(2−)]: CHEBI:150012; formula C17H12Cl2O7, charge -2; SMILES COC(=O)c1cc(O)cc(OC)c1C(=O)c1c([O-])c(Cl)c(C)c(Cl)c1[O-]
- H(+) [hydron]: CHEBI:15378; formula H, charge 1; SMILES [H+]
- 2 x FAD [FAD(3−)]: CHEBI:57692; formula C27H30N9O15P2, charge -3; SMILES Cc1cc2nc3c(=O)[n-]c(=O)nc-3n(C[C@H](O)[C@H](O)[C@H](O)COP(=O)([O-])OP(=O)([O-])OC[C@H]3O[C@@H](n4cnc5c(N)ncnc54)[C@H](O)[C@@H]3O)c2cc1C
- 4 x H2O [water]: CHEBI:15377; formula H2O, charge 0; SMILES O
Reaction SMILES (left to right): COC(=O)C1=CC(O)=CC(OC)=C1C(=O)C1=C(O)C=C(C)C=C1[O-].CC1=CC2=C(C=C1C)N(C[C@H](O)[C@H](O)[C@H](O)COP(=O)([O-])OP(=O)([O-])OC[C@H]1O[C@@H](N3C=NC4=C3N=CN=C4N)[C@H](O)[C@@H]1O)C1=C(N2)C(=O)NC(=O)N1.CC1=CC2=C(C=C1C)N(C[C@H](O)[C@H](O)[C@H](O)COP(=O)([O-])OP(=O)([O-])OC[C@H]1O[C@@H](N3C=NC4=C3N=CN=C4N)[C@H](O)[C@@H]1O)C1=C(N2)C(=O)NC(=O)N1.[Cl-].[Cl-].O=O.O=O>>COC(=O)C1=CC(O)=CC(OC)=C1C(=O)C1=C([O-])C(Cl)=C(C)C(Cl)=C1[O-].CC1=CC2=C(C=C1C)N(C[C@H](O)[C@H](O)[C@H](O)COP(=O)([O-])OP(=O)([O-])OC[C@H]1O[C@@H](N3C=NC4=C3N=CN=C4N)[C@H](O)[C@@H]1O)C1=NC(=O)[N-]C(=O)C1=N2.CC1=CC2=C(C=C1C)N(C[C@H](O)[C@H](O)[C@H](O)COP(=O)([O-])OP(=O)([O-])OC[C@H]1O[C@@H](N3C=NC4=C3N=CN=C4N)[C@H](O)[C@@H]1O)C1=NC(=O)[N-]C(=O)C1=N2.[H]O[H].[H]O[H].[H]O[H].[H]O[H].[H+]
Status: approved, chemically balanced.

Enzymes curated in Swiss-Prot (1 proteins, 1 organisms):
- Aspergillus terreus (strain NIH 2624 / FGSC A1156): gedL, Sulochrin halogenase gedL (Q0CCX4; physiological direction left-to-right; experimental; PMID:24009710)

Literature: PMID:24009710
